epoxysqualene biosynthesis
GO-CAM causal activity model. Organism: Saccharomyces cerevisiae S288C.
Gene products: ERG1, ERG9

Steps, upstream to downstream:
1. squalene synthase [NAD(P)H] activity, enabled by ERG9 [GO_REF:0000123]
   2-trans,6-trans-farnesyl diphosphate(3-) => diphosphoric acid + presqualene diphosphate(3-) [GO_REF:0000123]
   occurs in: cytosol [GO_REF:0000123]
   part of: triterpenoid biosynthetic process [GO_REF:0000123]
   provides input for step 2 (ERG9 squalene synthase [NAD(P)H] activity) [GO_REF:0000123]

2. squalene synthase [NAD(P)H] activity, enabled by ERG9 [GO_REF:0000123]
   NAD(P)H + hydron + presqualene diphosphate(3-) => NAD(P)(+) + squalene + diphosphoric acid [GO_REF:0000123]
   occurs in: cytosol [GO_REF:0000123]
   part of: triterpenoid biosynthetic process [GO_REF:0000123]
   provides input for step 3 (ERG1 squalene monooxygenase activity) [GO_REF:0000123]

3. squalene monooxygenase activity, enabled by ERG1 [GO_REF:0000123]
   dioxygen + squalene + chemical entity => water + (S)-2,3-epoxysqualene + chemical entity [GO_REF:0000123]
   occurs in: cytosol [GO_REF:0000123]
   part of: triterpenoid biosynthetic process [GO_REF:0000123]